Multivesicular_body_assembly
Type: phenotype
Organism: Homo sapiens
Identifier: SIGNOR-PH83

Curated causal relations that act on it:
- ESCRT-I complex, VPS37A-UBAP1 variant (complex: UBAP1, VPS28, TSG101, VPS37A) up-regulates Multivesicular_body_assembly (phenotype) (indirect).
  Evidence (PMID 22361144; Homo sapiens): In vivo and in vitro data suggest a key role for the ESCRT-III complex in all ESCRT-mediated membrane remodeling (budding and scission) reactions, although the mechanism is not understood. Hence, ESCRT-III filaments may have a dual role during MVB sorting: cargo sequestration within the site of MVB vesicle formation and membrane budding/scission.
- ESCRT-II complex (complex: VPS25, VPS36, SNF8) up-regulates Multivesicular_body_assembly (phenotype) (indirect).
  Evidence (PMID 22361144; Homo sapiens): In vivo and in vitro data suggest a key role for the ESCRT-III complex in all ESCRT-mediated membrane remodeling (budding and scission) reactions, although the mechanism is not understood. Hence, ESCRT-III filaments may have a dual role during MVB sorting: cargo sequestration within the site of MVB vesicle formation and membrane budding/scission.
- ESCRT-III (complex: CHMP2A, CHMP1B, CHMP7, CHMP4C, CHMP6, CHMP4A, CHMP4B, CHMP1A, CHMP5, CHMP2B, CHMP3) up-regulates Multivesicular_body_assembly (phenotype) (indirect).
  Evidence (PMID 22361144; Homo sapiens): In vivo and in vitro data suggest a key role for the ESCRT-III complex in all ESCRT-mediated membrane remodeling (budding and scission) reactions, although the mechanism is not understood. Hence, ESCRT-III filaments may have a dual role during MVB sorting: cargo sequestration within the site of MVB vesicle formation and membrane budding/scission.
- PAS complex (complex: VAC14, FIG4, PIKFYVE) up-regulates Multivesicular_body_assembly (phenotype) (indirect).
  Evidence (PMID 17556371; Homo sapiens): Sac3 assembles with PIKfyve and ArPIKfyve in a stable ternary complex and controls PtdIns(3,5)P2 levels. We further demonstrate a key function for each of the three proteins in the biogenesis of ECV/MVB transport intermediates from early endosomes.